Cinitapride tartrate
KEGG drug D07701
Also called: Blaston (TN)

## Properties
  Formula: C21H30N4O4. (C4H6O6)x

## Efficacy
  Anti-emetic, Serotonin receptor agonist/antagonist

## Pathways of the targets
  Neuroactive ligand-receptor interaction (hsa04080)

## Class
  Neuropsychiatric agent
  DG01483 5-HT1A-receptor agonist
  Analgesic
  DG01484 5-HT1B-receptor agonist
  DG01485 5-HT1D-receptor agonist
  DG01518 5-HT1B/1D-receptor agonist
  Gastrointestinal agent
  DG01763 Propulsive
  DG01762 Antiemetic
  DG01783 Benzamide type antiemetic
